Regulon: NrdR regulon
Species: Enterobacter sp. 638
Database: RegPrecise 3
Biological process: Ribonucleotide reductases
Effector: Deoxyribonucleotides
Regulator family: NrdR
Regulator locus tag: Ent638_0881
Regulog: NrdR - Enterobacteriales
Regulator type: Transcription factor
Regulation mode: repressor
Size: 9 genes in 3 operons
Method: comparative genomics reconstruction; positions are relative to the first gene's start codon

Regulated operons:
- nrdA-nrdB-yfaE. Sites: ACTCACCATATAGCGT at -130 (score 3.7); CCCCTATATGTAGTAT at -98 (score 5.6). Genes: nrdA (Ent638_2801): Ribonucleotide reductase of class Ia (aerobic), alpha subunit (EC 1.17.4.1); nrdB (Ent638_2802): Ribonucleotide reductase of class Ia (aerobic), beta subunit (EC 1.17.4.1); yfaE (Ent638_2803): ferredoxin.
- nrdH-nrdI-nrdE-nrdF. Sites: TTCCCATATCTTGTGT at -106 (score 4.6); CAACTACATCTAGTAT at -75 (score 5.5). Genes: nrdH (Ent638_3153): Glutaredoxin-like protein NrdH, required for reduction of Ribonucleotide reductase class Ib; nrdI (Ent638_3154): Ribonucleotide reductase stimulatory protein NrdI; nrdE (Ent638_3155): Ribonucleotide reductase of class Ib (aerobic), alpha subunit (EC 1.17.4.1); nrdF (Ent638_3156): Ribonucleotide reductase of class Ib (aerobic), beta subunit (EC 1.17.4.1).
- nrdD-nrdG. Sites: TCACTACATATAGAAC at -203 (score 4.7); ACCCAACATCTTGTAT at -172 (score 5.1). Genes: nrdD (Ent638_0437): Ribonucleotide reductase of class III (anaerobic), large subunit (EC 1.17.4.2); nrdG (Ent638_0436): Ribonucleotide reductase of class III (anaerobic), activating protein (EC 1.97.1.4).
